Pathway figure: Itaconic acid production pathway in Aspergillus terreus
Paper: Rewiring a secondary metabolite pathway towards itaconic acid production in Aspergillus niger. Abeer H. Hossain, et al. Microb Cell Fact. 2016;15:130. PMC4965889, F1

Caption: Itaconic acid production pathway in Aspergillus terreus. The itaconic acid biosynthesis pathway in Aspergillus terreus. Glucose is converted to pyruvate through glycolysis. Pyruvate is converted to acetyl-CoA that together with oxaloacetate forms citric acid and start the TCA cycle. MttA transports cis-aconitate from the mitochondrion into the cytosol where CadA facilitates the conversion of cis-aconitic acid to itaconic acid and concomitantly MfsA transports itaconic acid out of the cell. Note that only direct pathway steps towards IA production are shown
